The glycolytic pathway showing catabolic and anabolic intermediates and products derived from glucose
Teaching the basics of cancer metabolism: Developing antitumor strategies by exploiting the differences between normal and cancer cell metabolism. Balaraman Kalyanaraman. Redox Biol. 2017 Aug;12:833-842. PMC5406543, F7
